pathway: Sulfur metabolism

ModelSEED model template for microbial. Each reaction is followed by the functional roles that bring it into a model.

H2O + 3-phosphoadenylylsulfate <=> Phosphate + APS (rxn00360; conditional)
ADP + Sulfate + H+ <=> Phosphate + APS (rxn00380; conditional)
H2O + Homocysteine <=> NH3 + H+ + 2-Oxobutyrate + H2S (rxn00949; conditional)
H+ + 2 Cytochrome c3+ + H2S => S + 2 Cytochrome c2+ (rxn16341; conditional)
H2O + O2 + S <=> H+ + Sulfite (rxn00565; conditional)
  requires: sulfur dioxygenase (EC 1.13.11.18)
H2O + Sulfite + 2 Cytochrome c3+ <=> Sulfate + H+ + 2 Cytochrome c2+ (rxn00378; conditional)
H2O + Trithionate <=> Sulfate + H+ + H2S2O3 (rxn01415; conditional)
  requires: trithionate hydrolase (EC 3.12.1.1)
HCN + H2S2O3 <=> H+ + Sulfite + Thiocyanate (rxn01416; conditional)
  requires: Thiosulfate sulfurtransferase GlpE (EC 2.8.1.1)
H2O + O2 + Sulfite <=> H2O2 + Sulfate + H+ (rxn00383; conditional)
3-phosphoadenylylsulfate + trdrd => Adenosine 3-5-bisphosphate + H+ + Sulfite + trdox (rxn05239; conditional)
  requires: Adenylyl-sulfate reductase [thioredoxin] (EC 1.8.4.10) AND Phosphoadenylyl-sulfate reductase [thioredoxin] (EC 1.8.4.8)
3 H2O + 3 NADP + H2S <=> 3 NADPH + 3 H+ + Sulfite (rxn00623; conditional)
  requires: Sulfite reductase [NADPH] flavoprotein alpha-component (EC 1.8.1.2) AND Sulfite reductase [NADPH] hemoprotein beta-component (EC 1.8.1.2)
MTTL + CoM <=> H+ + H2S + Methyl CoM (rxn16843; conditional)
O2 + FMNH2 + Alkanesulfonate <=> H2O + FMN + Sulfite + RCHO (rxn07204; conditional)
AMP + H+ + Sulfite + Oxidized glutathione <=> 2 GSH + APS (rxn03983; conditional)
H2O + APS <=> AMP + Sulfate + 2 H+ (rxn00381; conditional)
O2 + FMNH2 + methanesulfonate => H2O + FMN + Formaldehyde + Sulfite (rxn08468; conditional)
  requires: Alkanesulfonate monooxygenase (EC 1.14.14.5)
3 NADH + 3 H+ + Sulfite => 3 H2O + 3 NAD + H2S (rxn30524; gapfilling)
NADH + O2 + H+ + methanesulfonate => H2O + NAD + Formaldehyde + Sulfite (rxn16355; conditional)
H+ + 5-Methyltetrahydrofolate + 3-Methylthiopropionate <=> Tetrahydrofolate + DMSP (rxn25795; gapfilling)
DMSP <=> H+ + Acrylate + Methyl sulfide (rxn01876; conditional)
  requires: dimethylpropiothetin dethiomethylase (EC 4.4.1.3)
H2O + Methyl sulfide + 2 Ferricytochrome c2 <=> 2 H+ + DMSO + 2 Ferrocytochrome c2 (rxn16342; conditional)
H2O + NAD + DMSO <=> NADH + H+ + Dimethyl sulfone (rxn16340; conditional)
H2O + O2 + MTTL <=> H2O2 + Formaldehyde + H+ + H2S (rxn01350; conditional)
2 H2S2O3 + Decylubiquinone <=> Tetrathionate + Decylubiquinol (rxn04961; conditional)
4 H2O + O2 + 4 S <=> 4 H+ + 2 Sulfite + 2 H2S (rxn05093; conditional)
  requires: sulfur oxygenase/reductase (EC 1.13.11.55)
H2S2O3 + DTE <=> H+ + Sulfite + H2S + Oxidized dithioerythritol (rxn11645; conditional)
  requires: thiosulfate---dithiol sulfurtransferase (EC 2.8.1.5)
APS + FADH2 => FAD + AMP + H+ + Sulfite (rxn11934; conditional)
  requires: (Adenylylsulfate reductase alpha-subunit (EC 1.8.99.2) AND Adenylylsulfate reductase beta-subunit (EC 1.8.99.2)) OR adenylyl-sulfate reductase (EC 1.8.99.2)
H2O + Methyl sulfide + mql7 <=> DMSO + Menaquinol (rxn16343; conditional)
NADH + O2 + H+ + Methyl sulfide => H2O + NAD + Formaldehyde + MTTL (rxn16628; conditional)